Reaction class: C2y-C8y:*-*:C2x+C2y+N2x-C8x+C8y+N1x; C5x-C8y:*-*:C2x+C2x+O5x-C8x+C8x+O1a; N2x-N1x:*-*:C2y+C8y-C8y+C8y
KEGG reaction class RC02275 (atom-type changes at the reaction centre, the different atoms and the matched atoms)

Substrate-product pairs
2-Hydroxyiminostilbene / 2H-Dibenz[b,f]azepin-2-one

Reactions
2-Hydroxyiminostilbene <=> 2H-Dibenz[b,f]azepin-2-one (R08319)
